Guanine nucleotide binding protein (G protein), alpha 14 (gene GNA14, UniProt B1ALW3, HMDBP11482, locus 9q21); also called SubName: cDNA, FLJ92815, Homo sapiens guanine nucleotide binding protein (G protein), alpha 14 (GNA14), mRNA

Organism: Homo sapiens
General function: Involved in signal transducer activity
Domains: G-alpha (PF00503)

Associated metabolites:
Guanosine triphosphate; Guanosine diphosphate; Guanosine monophosphate

Gene Ontology:
Function: nucleotide binding; guanyl nucleotide binding; guanyl ribonucleotide binding; gtp binding; purine nucleotide binding; signal transducer activity; molecular transducer activity; binding
Process: protein amino acid adp-ribosylation; post-translational protein modification; g-protein coupled receptor protein signaling pathway; cell surface receptor linked signaling pathway; signaling pathway; signaling; protein modification process; macromolecule modification; macromolecule metabolic process; signal transduction; regulation of cellular process; regulation of biological process; biological regulation; metabolic process